Polypeptide chain elongation in Neisseria gonorrhoeae (strain NCCP11945)

Class: Protein biosynthesis

Member: Elongation factor P, gene efp (NGK_0861), UniProt B4RL51
  Location: Cytoplasm
  Function: Involved in peptide bond synthesis. Stimulates efficient translation and peptide-bond synthesis on native or reconstituted 70S ribosomes in vitro. Probably functions indirectly by altering the affinity of the ribosome for aminoacyl-tRNA, thus increasing their reactivity as acceptors for peptidyl transferase.
  Evidence for the pathway: by sequence model
